Organism: Saccharomyces cerevisiae S288C
Source: YHTP2008, clusters from affinity purification and mass spectrometry

Subunits:
1. PAN2
2. PAN3

Related known complex: PAN complex

Complex: High-throughput cluster 348